Data on one enzyme class from the literature (BRENDA)
Reaction: ATP + oleandomycin = ADP + oleandomycin 2'-O-phosphate

O'Hara, K.; Kanda,T.; Kono, M. Structure of a phosphorylated derivative of oleandomycin, obtained by reaction of oleandomycin with an extract of an erythromycin-resistant strain of Escherichia coli (1988), J. Antibiot., 41, 823-827.
Organisms: Escherichia coli
Substrates and products: ATP + erythromycin -> ADP + erythromycin-2'-O-phosphate; ATP + oleandomycin -> ADP + oleandomycin 2'-O-phosphate
Metals and ions: Mg2+ (essential); potassium chloride enhances reactivity, it is added in the reaction mixture at 0.06 M

Marshall, V.P.; Coats, J.H.; Baczynskyj, L.; Cialdella, J.I.; Liggett, W.F.; McGee, J.E. Purification of macrolide 2'-phosphotransferase from Streptomyces coelicolor Muller (1990), J. Ind. Microbiol., 6, 295-298.
Organisms: Streptomyces coelicolor, Streptomyces coelicolor UC 5240
Substrates and products: ATP + erythromycin -> ADP + erythromycin-2'-O-phosphate [Streptomyces coelicolor, Streptomyces coelicolor UC 5240]; ATP + oleandomycin -> ADP + oleandomycin 2'-O-phosphate [Streptomyces coelicolor, Streptomyces coelicolor UC 5240]; ATP + spiramycin -> ADP + spiramycin 2'-O-phosphate [Streptomyces coelicolor, Streptomyces coelicolor UC 5240]; ATP + tylosin -> ADP + tylosin 2'-phosphate [Streptomyces coelicolor, Streptomyces coelicolor UC 5240]
Metals and ions: Mg2+ (essential) [Streptomyces coelicolor]

O'Hara, K.; Kanda,T.; Ohmiya, K.; Ebisu, T.; Kono, M. Purification and characterization of macrolide 2'-phosphotransferase from a strain of Escherichia coli that is highly resistant to erythromycin (1989), Antimicrob. Agents Chemother., 33, 1354-1357.
Organisms: Escherichia coli
Substrates and products: ATP + erythromycin -> ADP + erythromycin-2'-O-phosphate (87% activity with respect to oleandomycin); ATP + josamycin -> ? (1% activity with respect to oleandomycin); ATP + midecamycin -> ? (3% activity with respect to oleandomycin); ATP + oleandomycin -> ADP + oleandomycin 2'-O-phosphate; ATP + spectinomycin -> ? (5% activity with respect to oleandomycin)
Metals and ions: Mg2+ (essential); potassium chloride enhances reactivity, it is added in the reaction mixture at 0.06 M
Activators (+): erythromycin (crude cell extracts from cells treated with erythromycin show increased activity)
Inhibitors (-): CoSO4 (1 mM, 51% inhibition); CuSO4 (1 mM, 52% inhibition); EDTA (10 mM, 100% inhibition); FeSO4 (1 mM, 66% inhibition); Iodine (1 mM, 100% inhibition); 1 mM p-chloromercuribenzoic acid or urea are no inhibitors, MphR(A) is a repressor protein that binds to the promoter of the mph(A) gene and negatively regulates the enzyme expression; ZnSO4 (1 mM, 93% inhibition)
Localisation: intracellular
Subunits: x * 34000, SDS-PAGE
Molecular weight: 34000 Da (x * 34000, SDS-PAGE)
Storage: -20°C, Tris-HCl buffer pH 7, 0.06 M KCl, 0.01 M MgCl2, 0.006 M 2-mercaptoethanol, stable

Wiley, P.F.; Baczynskyj, L.; Dolak, L.A.; Cialdella, J.I.; Marshall, V.P. Enzymatic phosphorylation of macrolide antibiotics (1987), J. Antibiot., 40, 195-201.
Organisms: Streptomyces coelicolor, Streptomyces coelicolor UC 5240
Substrates and products: ATP + oleandomycin -> ADP + oleandomycin 2'-O-phosphate [Streptomyces coelicolor, Streptomyces coelicolor UC 5240]; ATP + tylosin -> ADP + tylosin 2'-phosphate [Streptomyces coelicolor, Streptomyces coelicolor UC 5240]
Metals and ions: Mg2+ (essential) [Streptomyces coelicolor]

Marshall, V.P.; Cialdella, J.I.; Baczynskyj, L.; Liggett, W.F.; Johnson, R.A. Microbial O-phosphorylation of macrolide antibiotics (1989), J. Antibiot., 62, 132-134.
Organisms: Streptomyces coelicolor, Streptomyces coelicolor UC 5240
Substrates and products: ATP + oleandomycin -> ADP + oleandomycin 2'-O-phosphate [Streptomyces coelicolor, Streptomyces coelicolor UC 5240]

Taniguchi, K.; Nakamura, A.; Tsurubuchi, K.; O'Hara, K.; Sawai, T. Identification of Escherichia coli clinical isolates producing macrolide 2'-phosphotransferase by a highly sensitive detection method (1998), FEMS Microbiol. Lett., 167, 191-195.
Organisms: Escherichia coli
Substrates and products: ATP + oleandomycin -> ADP + oleandomycin 2'-O-phosphate

Noguchi, N.; Katayama, J. Expression in Pseudomonas aeruginosa of an erythromycin-resistance determinant that encodes the mphA gene for macrolide 2'-phosphotransferase I from Escherichia coli (1998), Biol. Pharm. Bull., 21, 191-193.
Organisms: Escherichia coli, Pseudomonas aeruginosa
Substrates and products: ATP + oleandomycin -> ADP + oleandomycin 2'-O-phosphate [Pseudomonas aeruginosa, Escherichia coli]

Taniguchi, K.; Nakamura, A.; Tsurubuchi, K.; Ishii, A.; O'Hara, K.; Sawai, T. Appearance in Japan of highly macrolide-resistant Escherichia coli producing macrolide 2'-phosphotransferase II (1999), Microbios, 97, 137-144.
Organisms: Escherichia coli
Substrates and products: ATP + clarithromycin -> ? (46-55% activity with respect to oleandomycin for strain CU1, 17% activity with respect to oleandomycin for strain BM 2506); ATP + erythromycin -> ADP + erythromycin-2'-O-phosphate (81% activity with respect to oleandomycin for strain CU1, 24% activity with respect to oleandomycin for strain BM 2506); ATP + josamycin -> ? (75-95% activity with respect to oleandomycin for strain CU1, 96% activity with respect to oleandomycin for strain BM 2506); ATP + kitasamycin -> ? (52% activity with respect to oleandomycin for strain CU1, 61% activity with respect to oleandomycin for strain BM 2506); ATP + oleandomycin -> ADP + oleandomycin 2'-O-phosphate; ATP + roxithromycin -> ? (42% activity with respect to oleandomycin for strain CU1, about 2% activity with respect to oleandomycin for strain BM 2506); ATP + spiramycin -> ADP + spiramycin 2'-O-phosphate (57-75% activity with respect to oleandomycin for strain CU1, 26% activity with respect to oleandomycin for strain BM 2506); ATP + troleandomycin -> ? (82% activity with respect to oleandomycin for strain CU1, 105% activity with respect to oleandomycin for strain BM 2506); ATP + tylosin -> ADP + tylosin 2'-phosphate (60% activity with respect to oleandomycin for strain CU1, 4% activity with respect to oleandomycin for strain BM 2506)
Localisation: mph gene is located on nontransmissible plasmid DNA for Escherichia coli strain CU1
Cloning: mph gene for Escherichia coli strain CU1 is identical to that previously reported for mphB from Escherichia coli strain BM 2506

Taniguchi, K.; Nakamura, A.; Tsurubuchi, K.; Ishii, A.; O'Hara, K.; Sawai, T. Identification of functional amino acids in the macrolide 2'-phosphotransferase II (1999), Antimicrob. Agents Chemother., 43, 2063-2065.
Organisms: Escherichia coli
Substrates and products: ATP + clarithromycin -> ? (46-55% activity with respect to oleandomycin for strain CU1, 17% activity with respect to oleandomycin for strain BM 2506); ATP + josamycin -> ? (75-95% activity with respect to oleandomycin for strain CU1, 96% activity with respect to oleandomycin for strain BM 2506); ATP + oleandomycin -> ADP + oleandomycin 2'-O-phosphate; ATP + spiramycin -> ADP + spiramycin 2'-O-phosphate (57-75% activity with respect to oleandomycin for strain CU1, 26% activity with respect to oleandomycin for strain BM 2506)
Metals and ions: potassium chloride enhances reactivity, it is added in the reaction mixture at 0.06 M

Noguchi, N.; Takada, K.; Katayama, J.; Emura, A.; Sasatsu, M. Regulation of transcription of the mph(A) gene for macrolide 2'-phosphotransferase I in Escherichia coli: characterization of the regulatory gene mphR(A) (2000), J. Bacteriol., 182, 5052-5058.
Organisms: Escherichia coli
Inhibitors (-): 1 mM p-chloromercuribenzoic acid or urea are no inhibitors, MphR(A) is a repressor protein that binds to the promoter of the mph(A) gene and negatively regulates the enzyme expression
Cloning: mphA gene is arranged in close proximity to mrx and MphR(A) which are proteins probably involved in mph regulation, they all form a gene cluster

Nakamura, A.; Miyakozawa, I.; Nakazawa, K.; O'Hara, K.; Sawai, T. Detection and characterization of macrolide 2'-phosphotransferase from a Pseudomonas aeruginosa clinical isolate (2000), Antimicrob. Agents Chemother., 44, 3241-3242.
Organisms: Pseudomonas aeruginosa
Substrates and products: ATP + azithromycin -> ADP + azithromycin 2'-O-phosphate (15% of the activity with oleandomycin); ATP + clarithromycin -> ? (77% activity with respect to oleandomycin); ATP + clarithromycin -> ADP + clarithromycin 2'-O-phosphate (73% of the activity with oleandomycin); ATP + erythromycin -> ADP + erythromycin-2'-O-phosphate (88% activity with respect to oleandomycin); ATP + erythromycin -> ADP + erythromycin 2'-O-phosphate (88% of the activity with oleandomycin); ATP + josamycin -> ? (2% activity with respect to oleandomycin); ATP + midecamycin -> ? (2% activity with respect to oleandomycin); ATP + oleandomycin -> ADP + oleandomycin 2'-O-phosphate; ATP + roxithromycin -> ? (44% activity with respect to oleandomycin); ATP + roxithromycin -> ADP + roxithromycin 2'-O-phosphate (44% of the activity with oleandomycin); ATP + spiramycin -> ADP + spiramycin 2'-O-phosphate (2% activity with respect to oleandomycin); ATP + triacetyloleandomycin -> ? (100% activity with respect to oleandomycin); ATP + triacetyloleandomycin + H2O -> ADP + triacetyloleandomycin 2'-O-phosphate + acetate (as active as oleandomycin); ATP + tylosin -> ADP + tylosin 2'-phosphate (2% activity with respect to oleandomycin)

Taniguchi, K.; Nakamura, A.; Tsurubuchi, K.; O'Hara, K.; Sawai, T. The role of histidine residues conserved in the putative ATP-binding region of macrolide 2'-phosphotransferase II (2004), FEMS Microbiol. Lett., 232, 123-126.
Organisms: Escherichia coli, Escherichia coli CU1
Substrates and products: ATP + azithromycin -> ADP + azithromycin 2'-O-phosphate (15-membered ring macrolide) [Escherichia coli, Escherichia coli CU1]; ATP + clarithromycin -> ADP + clarithromycin 2'-O-phosphate (14-membered ring macrolide) [Escherichia coli, Escherichia coli CU1]; ATP + erythromycin -> ADP + erythromycin 2'-O-phosphate (14-membered ring macrolide) [Escherichia coli]; ATP + josamycin -> ADP + josamycin 2'-O-phosphate (15-membered ring macrolide) [Escherichia coli]; ATP + kitasamycin -> ADP + kitasamycin 2'-O-phosphate (15-membered ring macrolide) [Escherichia coli]; ATP + oleandomycin -> ADP + oleandomycin 2'-O-phosphate (14-membered ring macrolide) [Escherichia coli, Escherichia coli CU1]; ATP + rokitamycin -> ADP + rokitamycin 2'-O-phosphate (15-membered ring macrolide) [Escherichia coli]; ATP + roxithromycin -> ADP + roxithromycin 2'-O-phosphate (14-membered ring macrolide) [Escherichia coli]; ATP + spiramycin -> ADP + spiramycin 2'-O-phosphate (15-membered ring macrolide) [Escherichia coli, Escherichia coli CU1]; ATP + troleandomycin + H2O -> ADP + troleandomycin 2'-O-phosphate + acetate (14-membered ring macrolide) [Escherichia coli]; ATP + tylosin -> ADP + tylosin 2'-O-phosphate (15-membered ring macrolide) [Escherichia coli]; substrate specificities of wild-type and mutant enzymes, structure-function considerations [Escherichia coli, Escherichia coli CU1]
Cofactors: ATP [Escherichia coli]
Metals and ions: KCl [Escherichia coli]; Mg2+ [Escherichia coli]
Inhibitors (-): oleandomycin [Escherichia coli]
Specific activity: substrate specificities of the mutant enzymes [Escherichia coli]; 0.0007 µmol/min/mg (purified recombinant mutant H205A, substrate oleandomycin) [Escherichia coli]; 0.04 µmol/min/mg (purified recombinant wild-type enzyme, substrate roxithromycin or rokitamycin) [Escherichia coli]; 0.05 µmol/min/mg (purified recombinant wild-type enzyme, substrate josamycin or tylosin) [Escherichia coli]; 0.052 µmol/min/mg (purified recombinant mutant H198A, substrate oleandomycin) [Escherichia coli]; 0.056 µmol/min/mg (purified recombinant mutant H205N, substrate oleandomycin) [Escherichia coli]; 0.06 µmol/min/mg (purified recombinant wild-type enzyme, substrate troleandomycin, clarithromycin, azithromycin, or erythromycin) [Escherichia coli]; 0.1 µmol/min/mg (purified recombinant wild-type enzyme, substrate oleandomycin) [Escherichia coli]; 0.16 µmol/min/mg (purified recombinant wild-type enzyme, substrate kitasamycin) [Escherichia coli]; 0.21 µmol/min/mg (purified recombinant wild-type enzyme, substrate spiramycin) [Escherichia coli]
Variants: H198A (site-directed mutagenesis, 50% reduction of the minimal inhibitory concentration MIC level of oleandomycin and 50% reduced activity compared to the wild-type enzyme) [Escherichia coli]; H205A (site-directed mutagenesis, 87.5% reduction of the minimal inhibitory concentration MIC level of oleandomycin and 50% reduced activity compared to the wild-type enzyme) [Escherichia coli]; H205N (site-directed mutagenesis, unaffected minimal inhibitory concentration MIC level of oleandomycin, but more than 99% reduced activity compared to the wild-type enzyme) [Escherichia coli]
pH optimum: 7.8 (assay at) [Escherichia coli]
Temperature optimum: 37 °C (assay at) [Escherichia coli]
Cloning: expression of wild-type and mutant enzymes in strains TG1 and N43 [Escherichia coli]
Purification: recombinant wild-type and mutant enzymes from strain TG1 [Escherichia coli]

Chesneau, O.; Tsvetkova, K.; Courvalin, P. Resistance phenotypes conferred by macrolide phosphotransferases (2007), FEMS Microbiol. Lett., 269, 317-322.
Organisms: Escherichia coli, Salmonella enterica subsp. enterica serovar Typhimurium, uncultured bacterium
Substrates and products: ATP + azithromycin -> ADP + azithromycin 2'-O-phosphate (the mph(A) gene conferrs resistance to azithromycin) [Escherichia coli, Salmonella enterica subsp. enterica serovar Typhimurium, uncultured bacterium]; ATP + telithromycin -> ADP + telithromycin 2'-O-phosphate (the mph(A) gene conferrs resistance to telithromycin) [Escherichia coli, Salmonella enterica subsp. enterica serovar Typhimurium, uncultured bacterium]
Cloning: mph genes cloned into Escherichia coli AG100A [Escherichia coli, Salmonella enterica subsp. enterica serovar Typhimurium, uncultured bacterium]

Szczepanowski, R.; Krahn, I.; Bohn, N.; Puehler, A.; Schlueter, A. Novel macrolide resistance module carried by the IncP-1beta resistance plasmid pRSB111, isolated from a wastewater treatment plant (2007), Antimicrob. Agents Chemother., 51, 673-678.
Organisms: uncultured bacterium
Natural substrates and products: ATP + azithromycin -> ADP + azithromycin 2'-O-phosphate; ATP + clarithromycin -> ADP + clarithromycin 2'-O-phosphate; ATP + erythromycin -> ADP + erythromycin-2'-O-phosphate; ATP + roxithromycin -> ADP + roxithromycin 2'-O-phosphate; ATP + tylosin -> ADP + tylosin 2'-O-phosphate
Substrates and products: ATP + azithromycin -> ADP + azithromycin 2'-O-phosphate (recombinant expression of the pRSB111 plasmid in Pseudomonas sp. strain B13); ATP + clarithromycin -> ADP + clarithromycin 2'-O-phosphate (recombinant expression of the pRSB111 plasmid in Pseudomonas sp. strain B13); ATP + erythromycin -> ADP + erythromycin-2'-O-phosphate (recombinant expression of the pRSB111 plasmid in Pseudomonas sp. strain B13); ATP + roxithromycin -> ADP + roxithromycin 2'-O-phosphate (recombinant expression of the pRSB111 plasmid in Pseudomonas sp. strain B13); ATP + tylosin -> ADP + tylosin 2'-O-phosphate (recombinant expression of the pRSB111 plasmid in Pseudomonas sp. strain B13)
Specific activity: accessory region on plasmid pRSB111 contains a new macrolide resistance operon, mph(E) gene encodes a macrolide phosphotransferase required for high-level macrolide resistance, resistance analyzed by determining values for minimum inhibitory concentration
Cloning: expressed in Escherichia coli, strain DH5alpha mcr containing the pBCSK vector carrying a chloramphenicol resistance gene and the pRSB111 erythromycin resistance-conferring region, recombinant expression in Pseudomonas sp. strain B13 GFP1

Schlueter, A.; Szczepanowski, R.; Kurz, N.; Schneiker, S.; Krahn, I.; Puehler, A. Erythromycin resistance-conferring plasmid pRSB105, isolated from a sewage treatment plant, harbors a new macrolide resistance determinant, an integron-containing Tn402-like element, and a large region of unknown function (2007), Appl. Environ. Microbiol., 73, 1952-1960.
Organisms: Escherichia coli
Substrates and products: ATP + erythromycin -> ADP + erythromycin 2'-O-phosphate (erythromycin resistance analyzed in recombinant Escherichia coli harbouring plasmid pRSB105)
Specific activity: genetic map of the resistance plasmid pRSB105, functional antibiotic resistance regions of plasmid pRSB105 characterized, plasmid pRSB105 harbors the macrolide resistance gene mph, encoding a macrolide 2'-phosphotransferase, transcript analysis by RT-PCR, erythromycin resistance analyzed by determining values for minimum inhibitory concentration, mph gene shown to contribute to erythromycin resistance
Cloning: expressed in Escherichia coli DH5alpha, complete pRSB105 macrolide resistance gene region cloned into the vector pBCSK, recombinant plasmid pNK-mph carries the complete mph gene in pBluescript II KS, transcription from the constructed plasmids analyzed by RT-PCR, constructs tested for conferring erythromycin and azithromycin resistance

Shakya, T.; Wright, G.D. Nucleotide selectivity of antibiotic kinases (2010), Antimicrob. Agents Chemother., 54, 1909-1913.
Organisms: Escherichia coli
Natural substrates and products: under physiological conditions, enzyme exclusively uses ATP, no substrate: GTP
Substrates and products: ATP + azithromycin -> ADP + azithromycin 2'-O-phosphate; ATP + clarithromycin -> ADP + clarithromycin 2'-O-phosphate; ATP + erythromycin -> ADP + erythromycin 2'-O-phosphate; ATP + neomycin -> ADP + ?; ATP + spiramycin -> ADP + spiramycin 2'-O-phosphate; ATP + telithromycin -> ADP + telithromycin 2'-O-phosphate; ATP + tylosin -> ADP + tylosin 2'-phosphate
Inhibitors (-): Adenylyl imidodiphosphate; not inhibitory: guanylyl imidodiphosphate
Ki: 0.0142 mM for Adenylyl imidodiphosphate (pH 7.5, 37°C)
KM: 0.0106 mM for ATP (pH 7.5, 37°C)
kcat: 1.59 s-1 for ATP (pH 7.5, 37°C)
kcat/KM: 150 mM-1 s-1 for ATP (pH 7.5, 37°C)
Application: analysis (competitive assay that mimics in vivo nucleotide triphosphate concentrations and usage by the enzyme. Downstream analysis of reaction products by high-performance liquid chromatography enables the determination of partitioning of phosphate flux from nucleotide triphosphate donors to antibiotics)

Fong, D.H.; Burk, D.L.; Blanchet, J.; Yan, A.Y.; Berghuis, A.M. Structural basis for kinase-mediated macrolide antibiotic resistance (2017), Structure, 25, 750-761.e5 .
Organisms: Escherichia coli
Natural substrates and products: ATP + oleandomycin -> ADP + oleandomycin 2'-O-phosphate
Substrates and products: structure-based substrate specificity, macrolide binding analysis, overview. Although erythromycin, clarithromycin, oleandomycin, and azithromycin differ in the size of the lactone ring and varying substitutions, the 14- and 15-membered ring substrates bind to the two MPH enzymes in a similar location, adopt similar conformations, and interact with the enzymes in a similar manner. MPH(2')-I cannot modify 16-membered macrolides, in contrast to MPH(2')-II; structure-based substrate specificity, macrolide binding analysis, overview. Although erythromycin, clarithromycin, oleandomycin, and azithromycin differ in the size of the lactone ring and varying substitutions, the 14- and 15-membered ring substrates bind to the two MPH enzymes in a similar location, adopt similar conformations, and interact with the enzymes in a similar manner. Unlike MPH(2')-I, MPH(2')-II can efficiently modify 16-membered macrolides. The 16-membered rings are more ovoid in shape compared with the rounded shape of the 14- and 15-membered macrolides. The interactions between MPH(2')-II and the 16-membered macrolides, spiramycin and josamycin, are similar to those of the 14- and 15-membered macrolides, involving many of the same amino acid side chains
Cofactors: ATP
Metals and ions: Mg2+ (required)
Function: evolution (the macrolide phosphotransferase structures show that the enzymes are related to the aminoglycoside phosphotransferases, but are distinguished from them by the presence of a large interdomain linker that contributes to an expanded antibiotic binding pocket); the large interdomain linker contributes to an expanded antibiotic binding pocket. This pocket is largely hydrophobic, with a negatively charged patch located at a conserved aspartate residue. Comparison of the enzyme-macrolide complex structure with the structures of macrolides bound to their natural target, the 50S ribosome, overview. Nucleotides bind to MPH(2')-I in a cleft between the N-terminal lobe and the core subdomain of the C-terminal lobe, binding site structure analysis; the large interdomain linker contributes to an expanded antibiotic binding pocket. This pocket is largely hydrophobic, with a negatively charged patch located at a conserved aspartate residue. Comparison of the enzyme-macrolide complex structure with the structures of macrolides bound to their natural target, the 50S ribosome, overview. Nucleotides bind to MPH(2')-II in a cleft between the N-terminal lobe and the core subdomain of the C-terminal lobe, binding site structure analysis; physiological function (macrolide phosphotransferase enzymes can inactivate the macrolides, a class of antibiotic, characterized by a large macrocyclic lactone ring. Broad-spectrum resistance is conferred by the enzymes)
Crystal structure: purified isozyme MPH(2')-I in apoform and in complex with GTP analogues and six different macrolides (guanosine 5'-[beta,gamma-imido]triphosphate (GMPPNP) or guanosine diphosphate (GDP) and either a 14-membered lactone macrolide: erythromycin, oleandomycin, or clarithromycin, or the 15-membered lactone macrolide azithromycin), X-ray diffraction structure determination analysis at 1.2-1.6 A resolution, molecular replacement method, modeling. Despite the inclusion of MgCl2 in the crystallization experiments, no evidence of magnesium ions is observed in any of the MPH(2')-I electron density maps; purified isozyme MPH(2')-II in apoform and in complex with GTP analogues and six different macrolides (guanosine diphosphate (GDP) or GDP or GTPgS (guanosine 5'-O-[gamma-thio]triphosphate) and either a 14-membered lactone macrolide: erythromycin, oleandomycin, or clarithromycin, or the 15-membered lactone macrolide azithromycin), X-ray diffraction structure determination analysis at 1.31-1.65 A resolution, molecular replacement method, modeling. At least one divalent metal ion (either Mg2+ or Ca2+, based on the geometry and bond distances) from the crystallization solution is observed in the nucleotide binding pocket

Enzyme: EC 2.7.1.136: macrolide 2'-kinase.
Class: Transferases > Transferring phosphorus-containing groups > Phosphotransferases with an alcohol group as acceptor
Synonyms: macrolide 2'-phosphotransferase, macrolide 2'-phosphotransferase II, Mph, MPH (2'), MPH(2'), mphA, phosphotransferase, macrolide 2'-
O'Hara 1988, Protein: mphA (Q47396) (macrolide 2'-phosphotransferase type I, high levels of activity with 14-member ring macrolides and extremely low levels with 16-member ring macrolides, accession code corresponds to nucleotide sequence for several proteins)
O'Hara 1989, Protein: mphA (Q47396) (macrolide 2'-phosphotransferase type I, high levels of activity with 14-member ring macrolides and extremely low levels with 16-member ring macrolides, accession code corresponds to nucleotide sequence for several proteins)
Taniguchi 1998, Protein: mphA (Q47396) (macrolide 2'-phosphotransferase type II, similar levels of activity with 14-member ring macrolides or 16-member ring macrolides, strain CU1 or BM 2506; mphA (Q47396): macrolide 2'-phosphotransferase type I, high levels of activity with 14-member ring macrolides and extremely low levels with 16-member ring macrolides, accession code corresponds to nucleotide sequence for several proteins)
Noguchi 1998, Protein: mphA (Q47396) (macrolide 2'-phosphotransferase type I, high levels of activity with 14-member ring macrolides and extremely low levels with 16-member ring macrolides, accession code corresponds to nucleotide sequence for several proteins) [Escherichia coli]
Taniguchi 1999a, Protein: macrolide 2'-phosphotransferase type II, similar levels of activity with 14-member ring macrolides or 16-member ring macrolides, strain CU1 or BM 2506
Taniguchi 1999b, Protein: macrolide 2'-phosphotransferase type II, similar levels of activity with 14-member ring macrolides or 16-member ring macrolides, strain CU1 or BM 2506
Noguchi 2000, Protein: mphA (Q47396) (macrolide 2'-phosphotransferase type I, high levels of activity with 14-member ring macrolides and extremely low levels with 16-member ring macrolides, accession code corresponds to nucleotide sequence for several proteins)
Nakamura 2000, Protein: isolate M397 and M398
Nakamura 2000, Names used: macrolide 2'-phosphotransferase; MPH(2')
Taniguchi 2004, Protein: gene mphB [Escherichia coli, Escherichia coli CU1]
Taniguchi 2004, Names used: macrolide 2'-phosphotransferase II [Escherichia coli]; MPH(2') [Escherichia coli]
Chesneau 2007, Protein: mphA (Q47396) (plasmid pLEW517) [Escherichia coli]; mph(A) (Q5QJG2) [Salmonella enterica subsp. enterica serovar Typhimurium]; scaC (A0AEF2), Q5W3B4 [uncultured bacterium]
Szczepanowski 2007, Protein: Q5W3B4 (macrolide resistance plasmid pRSB111, isolated from bacteria residing in the final effluents of a wastewater treatment plant)
Szczepanowski 2007, Names used: macrolide 2'-phosphotransferase
Schlueter 2007, Protein: mphA (Q47396) (recombinant, carrying plasmid pRSB105)
Schlueter 2007, Names used: macrolide 2'-phosphotransferase
Shakya 2010, Protein: mphA (Q47396)
Shakya 2010, Names used: macrolide 2'-phosphotransferase; mphA
Fong 2017, Protein: mphB (O32553), mphR(A) (Q9EVJ6)
Fong 2017, Names used: macrolide 2'-phosphotransferase type I; macrolide 2'-phosphotransferase type II; MPH(2')-I; MPH(2')-II; mphA; mphB